Type: synthetic organic

Targets:
- EP2 receptor [Ptger2] (agonist, full agonist; pKi 6.2; mouse; PMID 11917107)
- EP3 receptor [Ptger3] (agonist, partial agonist; pKi 7.2; mouse; PMID 11917107)
- EP4 receptor [Ptger4] (agonist, full agonist; pKi 9.2; mouse; PMID 11917107)

Ligand: rivenprost